A KEGG ortholog group

[Functional classification]
* KEGG Orthology (KO) > Brite Hierarchies > Protein families: genetic information processing > Membrane trafficking
* Membrane trafficking > Endosome - Lysosome transport > Endosomal sorting complexes required for transport (ESCRT) > ESCRT associated proteins

Name of this ortholog: arrestin domain-containing protein 1
KEGG ortholog K26228
Symbol: ARRDC1

[Genes in model organisms]
* Homo sapiens (human): ARRDC1
* Mus musculus (house mouse): Arrdc1
* Rattus norvegicus (rat): Arrdc1
* Danio rerio (zebrafish): arrdc1a, arrdc1b

[Cross-references]
* GO: 1990763 1990756

[References]
* Nabhan JF et al. Formation and release of arrestin domain-containing protein 1-mediated microvesicles (ARMMs) at plasma membrane by recruitment of TSG101 protein. Proc Natl Acad Sci U S A 109:4146-51 (2012) doi:10.1073/pnas.1200448109
